Cblb (MGI:MGI:2146430)
Organism: Mus musculus
Type: Gene Ontology causal activity model

Annotated activities:
- Cblb acts causally upstream of or within intracellular signal transduction [mutant phenotype: PMID 11070165]
- Cblb acts causally upstream of or within regulation of GTPase activity [mutant phenotype: PMID 12697763]
- Cblb acts causally upstream of or within negative regulation of alpha-beta T cell proliferation [mutant phenotype: PMID 14973438]
- Cblb acts causally upstream of or within obsolete peptidyl-amino acid modification [direct assay: PMID 12697763]
- Cblb acts causally upstream of or within positive regulation of protein ubiquitination [direct assay: PMID 12697763]
- Cblb acts causally upstream of or within regulation of cell adhesion [mutant phenotype: PMID 12697763]
- Cblb acts causally upstream of or within positive regulation of protein catabolic process [mutant phenotype: PMID 14973438]
- Cblb acts causally upstream of or within regulation of T cell receptor signaling pathway [sequence orthology: PMID 26811477]
- Cblb acts causally upstream of or within immune response [mutant phenotype: PMID 11070165]
- Cblb acts causally upstream of or within T cell receptor signaling pathway [mutant phenotype: PMID 12697763]
- Cblb acts causally upstream of or within T cell activation [mutant phenotype: PMID 11070165]
- Cblb acts causally upstream of or within positive regulation of T cell anergy [mutant phenotype: PMID 14973438]
- Cblb acts causally upstream of or within negative regulation of T cell receptor signaling pathway [mutant phenotype: PMID 14738763]
- Cblb acts causally upstream of or within regulation of protein binding [mutant phenotype: PMID 12697763]
- Cblb has protein binding; input Crkl [physical interaction: PMID 12697763]